EDA
Organism: Homo sapiens

Complexes listed under this subunit:
- EDA x2, EDAR [PDB; PDB:7x9g]
- EDA x12 [PDB; PDB:1rj7, PDB:1rj8]